Organism: Oceanobacillus iheyensis (strain DSM 14371 / CIP 107618 / JCM 11309 / KCTC 3954 / HTE831)

Sub-pathway: 5-aminolevulinate from L-glutamyl-tRNA(Glu)
Step 1 of 2: Glutamyl-tRNA reductase, gene hemA (OB2070), UniProt Q8EPM7, EC 1.2.1.70
  (S)-4-amino-5-oxopentanoate + tRNA(Glu) + NADP(+) = L-glutamyl-tRNA(Glu) + NADPH + H(+) [RHEA:12344]
  Function: Catalyzes the NADPH-dependent reduction of glutamyl-tRNA(Glu) to glutamate 1-semialdehyde (GSA).
  Evidence for the pathway: by sequence model
Step 2 of 2: Glutamate-1-semialdehyde 2,1-aminomutase 1, gene hemL1 (OB0901), UniProt Q8CV56, EC 5.4.3.8
  (S)-4-amino-5-oxopentanoate = 5-aminolevulinate [RHEA:14265]
  Cofactors: pyridoxal 5'-phosphate
  Location: Cytoplasm
  Evidence for the pathway: by sequence model
Step 2 of 2: Glutamate-1-semialdehyde 2,1-aminomutase 2, gene hemL2 (OB2065), UniProt Q8CZE3, EC 5.4.3.8
  (S)-4-amino-5-oxopentanoate = 5-aminolevulinate [RHEA:14265]
  Cofactors: pyridoxal 5'-phosphate
  Location: Cytoplasm
  Evidence for the pathway: by sequence model

Sub-pathway: coproporphyrinogen-III from 5-aminolevulinate
Step 2 of 4: Porphobilinogen deaminase, gene hemC (OB2068), UniProt Q8CXC0, EC 2.5.1.61
  4 porphobilinogen + H2O = hydroxymethylbilane + 4 NH4(+) [RHEA:13185]
  Cofactors: dipyrromethane
  Function: Tetrapolymerization of the monopyrrole PBG into the hydroxymethylbilane pre-uroporphyrinogen in several discrete steps.
  Evidence for the pathway: by sequence model
Step 4 of 4: Uroporphyrinogen decarboxylase, gene hemE (OB1167), UniProt Q8ERY0, EC 4.1.1.37
  uroporphyrinogen III + 4 H(+) = coproporphyrinogen III + 4 CO2 [RHEA:19865]
  Location: Cytoplasm
  Function: Catalyzes the decarboxylation of four acetate groups of uroporphyrinogen-III to yield coproporphyrinogen-III.
  Evidence for the pathway: by sequence model

Pathway: protoporphyrin-IX biosynthesis (porphyrin-containing compound metabolism) in Oceanobacillus iheyensis (strain DSM 14371 / CIP 107618 / JCM 11309 / KCTC 3954 / HTE831).
